PPP1R3D (protein phosphatase 1, regulatory (inhibitor) subunit 3D)
Signalling relations curated in SPIKE. Organism: Homo sapiens.

- Member of: PP1 (complex)
- Interacts with: FYN [PMID 17474147]; SFN [PMID 15778465]; YWHAG (Y2H) [PMID 17145710]; YWHAZ (Y2H) [PMID 17145710]